Organism: Drosophila melanogaster
Source: miRTarBase
Content: experimentally tested microRNA to target interactions; genes are those of the organism named

Repressed targets with strong evidence (4):
- esg (escargot): Luciferase reporter assay; PMID 22049409
- nerfin-1 (nervous fingers 1): Luciferase reporter assay; PMID 22049409
- upd1 (unpaired 1): Immunocytochemistry, Luciferase reporter assay, qRT-PCR, Western blot; PMID 22305007
- SP555 (SP555): Luciferase reporter assay; PMID 15738385

microRNA: dme-miR-279-3p
